MNXR133246: rhodopsin kinase

Reaction: Phosphoiodopsin + ADP = ATP + Rhodopsin
Not balanced or not checked.
EC numbers: 2.7.11.14 (rhodopsin kinase)

The same reaction in each source database:
- SABIO-RK 7170: ATP + Iodopsin = ADP + Phosphoiodopsin
